Reaction: 3-methoxyanthranilate (MNXM10059) = 3-hydroxyanthranilate (MNXM1108156) + Activated methyl group (MNXM730259)
Not balanced or not checked.
Compounds:
- 3-methoxyanthranilate (MNXM10059; chebi:20109), C8H8NO3, charge -1, SMILES COC1=CC=CC(C(=O)[O-])=C1N
- 3-hydroxyanthranilate (MNXM1108156; chebi:36559), C7H6NO3, charge -1, SMILES NC1=C(C(=O)[O-])C=CC=C1O
- Activated methyl group (MNXM730259; seedM:cpd13342)

The same reaction in each source database:
- ModelSEED: 3-Hydroxyanthranilate + Activated methyl group = 3-Methoxyanthranilate

Names: R02671; 3-Hydroxyanthranilate O-methyltransferase; protein arginine N-methyltransferase family protein; R_R02671_c
EC numbers: 2.1.1.-
Source identifiers: ModelSEED rxn06213, ModelSEED rxn31239
MetaNetX MNXR135179
